Pathway figure: Multi-Omics Analysis of Vicia cracca Responses to Chronic Radiation Exposure in the Chernobyl Exclusion Zone
Paper: Multi-Omics Analysis of Vicia cracca Responses to Chronic Radiation Exposure in the Chernobyl Exclusion Zone. Viktoria Voronezhskaya, et al. Plants (Basel). 2023 Jun;12(12):2318. PMC10300722, F9

Caption: Enrichment for pyruvate metabolism pathway in input datasets. A solid line presents a chemical reaction controlled by one or more enzyme. A dot line indicates adjacent metabolic pathway. Each Uniprot entry is divided by four squares, each representing a log2FC for a comparison between contaminated and reference plots, from left to right: K × B, K × L, M × B, M × L. The top line of the Uniprot entry is transcriptomic input, and bottom part is proteomic. The blue colour of a square reflects downregulation, and red—upregulation. If a biological feature is significant for any of the omics data layers, it is highlighted by a thicker border and a red mark at the top right corner. A single databox can represent one or more biological features, where only the entry of the most significant feature will be shown. In this case, a green mark in the bottom right corner indicates one or more hidden features that share functions or contribute equally to the biological process. The metabolomic data can be seen as red or blue spots in the white circles, where usually, red means upregulation, and blue—downregulation. For more detailed data, please refer to . The figure was created with PaintOmics 4.
